Text mining of the figure suggests these Homo sapiens genes: ADCY1, ATF2, CREB5, CREB3, CREB3L3, ATF1, CREB1, CREM, CREB3L2, CREB3L1, CREB3L4, TERF2IP

Caption: ADCY1 can participate in abundant cellular signaling pathways and contributes to physical behavior through the regulation of cAMP. ADCY1 can catalyze the formation of cAMP to modulate a series of signaling pathways. The major downstream effectors of cAMP including CNGs, EPACs and PKAs, which can regulate various cellular activities. And the mistaken control of ADCY1 as the upstream modulator can contribute to complex disorder of these regulation. The complicated signaling pathway indicate the probable association between ADCY1 and lung cancer.
Paper: A perspective profile of ADCY1 in cAMP signaling with drug-resistance in lung cancer. Ting Zou, et al. J Cancer. 2019;10(27):6848-6857. PMC6909948, F2
Pathway figure: ADCY1 can participate in abundant cellular signaling pathways and contributes to physical behavior through the regulation of cAMP
